# NACHT domain- and WD repeat-containing protein
KEGG ortholog K24734
Symbol: NWD

Functional classification
- KEGG Orthology (KO) > Brite Hierarchies > Protein families: signaling and cellular processes > Domain-containing proteins not elsewhere classified
- Domain-containing proteins not elsewhere classified > Other domain-containing proteins > WD40 repeat (WDR) domain-containing proteins

Genes in model organisms
- Homo sapiens (human): NWD1, NWD2
- Mus musculus (house mouse): Nwd1, Nwd2
- Drosophila melanogaster (fruit fly): CG10185, CG30116
- Caenorhabditis elegans (nematode): T05C3.2
- Rattus norvegicus (rat): Nwd1, Nwd2
- Danio rerio (zebrafish): nwd1, nwd2

References
- Correa RG et al. The NLR-related protein NWD1 is associated with prostate cancer and modulates androgen receptor signaling. Oncotarget 5:1666-82 (2014) doi:10.18632/oncotarget.1850
